# tRNA adenine
KEGG compound C17324
Also called: Adenosine in tRNA

## Properties
  Formula: C10H14N5O7P(C5H8O6PR)n(C5H8O6PR)n

## Reactions
  S-Adenosyl-L-methionine + tRNA adenine <=> S-Adenosyl-L-homocysteine + tRNA containing N1-methyladenine (R00596)
  S-Adenosyl-L-methionine + tRNA adenine <=> S-Adenosyl-L-homocysteine + tRNA containing N6-methyladenine (R00599, EC 2.1.1.55)
  Dimethylallyl diphosphate + tRNA adenine <=> Diphosphate + tRNA containing 6-isopentenyladenosine (R01122, EC 2.5.1.75)
  tRNA adenine + H2O <=> tRNA hypoxanthine + Ammonia (R10223, EC 3.5.4.33)
  L-Threonylcarbamoyladenylate + tRNA adenine <=> AMP + N6-L-Threonylcarbamoyladenine in tRNA (R10648, EC 2.3.1.234)

## Pathways
  Zeatin biosynthesis (map00908)

## Cross-references
  PubChem: 96023688
